Chemopreventive and Anticancer Property of Selenoproteins in Obese Breast Cancer
Chemopreventive and Anticancer Property of Selenoproteins in Obese Breast Cancer. Supriya Bevinakoppamath, et al. Front Pharmacol. 2021;12:618172. PMC8087246, F1

Pathway showing oncogenesis by the induction of Leptin and Insulin pathways. Insulin and Leptin binding to their receptors activates series of pathways including PI3K, MAPK, and JAK-Stat pathways, where, PI3K pathway leads to the activation of S6KT and releases the 4 EBP proteins, MAPK pathway gives rise to the activation of ERE and activation of aromatase gene and JAK-Stat dimerizations gives rise to the activation of cell regulatory elements respectively. Activation of these pathways helps in cancer cell growth, proliferation, differentiation, and migration. Abbreviations: 4EBP, Eukaryotic Translation initiation factor 4E binding protein; CYP19A2, Cytochrome P450 Aromatase; ER, Estrogen receptor protein; ERE, Estrogen responsive element; IRS-1, Insulin receptor substrate; JAK, Janus kinase; MAPK, Mitogen-activated protein kinase; MEK, Mitogen-activated protein kinase; mTOR, Mammalian target of rapamycin; PI3K, Phosphoinositide 3-kinase; RAF, Rapidly Accelerated Fibrosarcoma; RAS, Rat sarcoma; ROS, Reactive oxygen species; S6KT, Ribosomal protein S6 kinase beta-1; Stat, signal transducer and activator of transcription.
